Pathway figure: An overview of biogenesis of (A): miRNAs, (B): circular RNAs and (C): lncRNAs
Paper: The Nefarious Nexus of Noncoding RNAs in Cancer. Eleni Anastasiadou, et al. Int J Mol Sci. 2018 Jul;19(7):2072. PMC6073630, F1

Caption: An overview of biogenesis of (A): miRNAs, (B): circular RNAs and (C): lncRNAs. NcRNAs are first generated in the nucleus, transcribed by polymerase II giving rise to a long, sometimes hundreds of kilobases 5′ capped and 3′ polyadenylated transcripts. (A): Canonical miRNA: DGCR8 and Drosha bind and cleave the basal stem of pri-miRNAs to liberate the stem-loop pre-miRNA that enters the cytoplasm by Exportin 5 (EXP5) where the pre-miRNA loop is cleaved by the RNase III Dicer and HIV-1 TAR RNA binding protein (TRBP) to form a mature RNA duplex. One of the two strands, the guide strand, is selected by one of the four Argonaute (AGO) proteins and loaded together with the passenger strand in the RNA induced silencing complex (RISC). The passenger strand is degraded while the guide strand will become the mature miRNA. Non-canonical miRNAs: mirtrons: reside in introns at the exon junction site of the pre-mRNA, are spliceosome-dependent and have their own processing mechanism, which is independent from microprocessor complex. Mirtrons form lariats which are debranched under the action of lariat debranching enzymes (LDE) to fold into the pre-miRNA hairpin and proceed through the canonical miRNA pathway maturation. (B): Circular RNAs: The canonical spliceosomal machinery produces 3′-5′ backspliced circular pre-mRNA transcripts that are composed of exons (exonic circRNAs), or 2′-5′ lariats (intronic RNAs, ciRNAs) and exon-intron circRNAs (EIciRNAs). CiRNAs and ElciRNAs remain in the nucleus in contrast to the circRNAs, which are transported in the cytoplasm. (C): LncRNAs: Based on their location in the genome, lncRNAs may be long intergenic (lincRNAs), between two adjacent genes or intronic or within the intron of a protein-coding gene. Antisense lncRNAs as uaRNAs or eRNAs are transcribed in an opposite direction from the host gene. Intergenic and intronic lncRNAs are spliced from the pre-mRNA, through the spliceosomal machinery and can be polyadenylated or not. One of the functions of lncRNAs is to decoy miRNAs.
